Comp2_Osmotic_Solute-Water_Interaction_0 (Physiome JSim model)

MODEL NUMBER: 0115 MODEL NAME: Comp2_Osmotic_Solute-Water_Interaction SHORT DESCRIPTION: Model describing osmotic solute-water interaction in a 2 compartment system. DETAILED DESCRIPTION: Model describing osmotic solute-water interaction in a 2 compartment system. Model for coupled fluxes of water and 2 solutes. Membrane is between 2 stirred tanks, V1 and V2. Two osmotic solutes, 1 and 2, and water. The volume changes are reflected in pressure changes calculated by considering volume to have a small base area so that increased volume requires an increased column height, thus providing pressure
SHORTCOMINGS/GENERAL COMMENTS: - Specific inadequacies or next level steps
KEY WORDS: compartment, osmosis, water, solute, interaction, Transport Physiology, Coupled solute-solvent transport
REFERENCES:
REVISION HISTORY: Original Author : Date: 00/12/00 Revised by: BEJ Date:23may11 : update comment format


Rules and equations
- Q2tot = C21init * V1init + C22init * V2init
- p2 = p2zero + (V2 - V2init) / (Base2 * rho)
- Jv = Lp * (dp - sig1 * dpi1 * 1e-06 - sig2 * dpi2 * 1e-06)
- Jx1 = w1 * dpi1 + avgCs1 * Lp * (dp * (1 - sig1) + dpi1 * (sig1^2 - sig1) * 1e-06 - dpi2 * sig2 * 1e-06)
- Jx2 = w2 * dpi2 + avgCs2 * Lp * (dp * (1 - sig2) + dpi2 * (sig2^2 - sig2) * 1e-06 - dpi1 * sig1 * 1e-06)
- w1 = Perm1 / RT
- C11 = Q11 / V1
- C12 = Q12 / V2
- w2 = Perm2 / RT
- pi11 = phi1 * sig1 * RT * C11
- pi12 = phi1 * sig1 * RT * C12
- C21 = Q21 / V1
- pi21 = phi2 * sig2 * RT * C21
- C22 = Q22 / V2
- pi22 = phi2 * sig2 * RT * C22
- dpi1 = pi11 - pi12
- d(V1)/dt = Jv * Am * (-1)
- dpi2 = pi21 - pi22
- dp = p1 - p2
- avgCs1 = (C11 + C12) * 0.5
- avgCs2 = (C21 + C22) * 0.5
- d(Q11)/dt = Am * Jx1 * (-1)
- V1p = V1 / V1init
- V2p = V2 / V2init
- C11p = C11 / C11init
- C12p = C12 / C12init
- C21p = C21 / C21init
- C22p = C22 / C22init
- C1tp = (Q11 + Q12) / Q1tot
- C2tp = (C21 + C22) / Q2tot
- d(Q21)/dt = Am * Jx2 * (-1)
- Q1tot = C11init * V1init + C12init * V2init
- p1 = p1zero + (V1 - V1init) / (Base1 * rho)

Parameters
Lp = 0.02 cm*s^-1*mmHg^-1; Q12 umol; Q11 umol; p2zero = 0 mmHg; phi2 = 1; phi1 = 1; C22init = 1 mM; Perm2 = 1e-05 cm/s; Perm1 = 1e-05 cm/s; RT = 1.934e+07 mmHg*cm^3*mol^-1; p1zero = 0 mmHg; V2 mL
V1 mL; C21init = 1 mM; V2init = 1 ml; Am = 1 cm^2; C12init = 1 mM; rho = 1.359 cm/mmHg; Q22 umol; Q21 umol; V1init = 1 mL; sig2 = 0.5; C11init = 2 mM; sig1 = 0.5
Base2 = 0.01 cm^2; Base1 = 0.01 cm^2

Initial assignments
- V1 = V1init
- V2 = V2init
- Q11 = C11init * V1init
- Q12 = C12init * V2init
- Q21 = C21init * V1
- Q22 = C22init * V2